A pathway curated in 1 organisms.

Members:
- Bacitracin synthase 1 (EC 5.1.1.3), 1 protein: L-glutamate = D-glutamate
- Bacitracin synthase 2 (EC 5.1.1.12), 1 protein: L-ornithine = D-ornithine
- Bacitracin synthase 3 (EC 5.1.1.13, 5.1.1.11), 1 protein: L-aspartate = D-aspartate; L-phenylalanine + ATP + H2O = D-phenylalanine + AMP + diphosphate + H(+)

Pathway: bacitracin biosynthesis (antibiotic biosynthesis).
